Published model iMO1056: Urea cycle/amino group metabolism
Organism: Pseudomonas aeruginosa PAO1
1 reaction and 3 genes.
The model file names no subsystems; reactions are grouped by the subsystem or pathway that their identifiers have in BiGG, VMH, KEGG or MetaCyc, so a group may be only a fragment of its pathway.

1. arginase (ARGN), EC 3.5.3.1
   L-Arginine + H2O → L-Ornithine + Urea  (cytosol)
   Genes: gbuA or gpuA or PA3175